The NS4a Viroportin (NS4a) Family (TC 1.A.80)

Transporter Classification Database family. Class 1: Channels/Pores; subclass 1.A: α-Type Channels.

The NS4a peptide (54 aas; 1 TMS) has been shown to form pores (Madan et al., 2007). This protein is related to and represents a peptide fragment of the large glycoproteins of the Hepatitis C Virus P7 Viroporin Cation-selective Channel (HCV-P7) Family (TC# 1.A.53).